Reaction: H(+) (MNXM1) + NADPH (MNXM738702) + (4-octanoyl-5-oxo-2H-furan-3-yl)methyl phosphate (MNXM819630) = NADP(+) (MNXM5) + [(3S,4R)-4-(octanoyl)-5-oxooxolan-3-yl]methyl phosphate (MNXM819632)
Mass and charge balanced.

The same reaction in each source database:
- MetaCyc: [(3S,4R)-4-(octanoyl)-5-oxooxolan-3-yl]methyl phosphate + NADP+ <= (4-octanoyl-5-oxo-2H-furan-3-yl)methyl phosphate + NADPH + H+
- ModelSEED: NADP + [(3S)-4-octanoyl-5-oxooxolan-3-yl]methyl phosphate = NADPH + H+ + (4-octanoyl-5-oxo-2H-furan-3-yl)methyl phosphate

Names: (4-alkanoyl-5-oxo-2,5-dihydrofuran-3-yl)methyl phosphate reductase
EC numbers: 1.3.1.113 ((4-alkanoyl-5-oxo-2,5-dihydrofuran-3-yl)methyl phosphate reductase)
Source identifiers: MetaCyc RXN1UA-50, ModelSEED rxn47225
MetaNetX MNXR187335
